Reaction: H(+) (MNXM1) [side 1] + ADP (MNXM40333) [side 1] + (glutathion-S-yl)-bimane (MNXM818970) [side 2] + phosphate (MNXM9) [side 1] = ATP (MNXM3) [side 1] + (glutathion-S-yl)-bimane (MNXM818970) [side 1] + H2O (WATER) [side 1]
Mass and charge balanced. Transport between compartments.
Compounds:
- H(+) (MNXM1; mnx:PROTON), H, charge 1, SMILES [H+]
- ADP (MNXM40333; chebi:456216), C10H12N5O10P2, charge -3, SMILES NC1=NC=NC2=C1N=CN2[C@@H]1O[C@H](COP(=O)([O-])OP(=O)([O-])[O-])[C@@H](O)[C@H]1O
- (glutathion-S-yl)-bimane (MNXM818970; metacycM:CPD-21160), C20H26N5O8S, charge -1, SMILES CC1=C(C)N2C(CSC[C@H](NC(=O)CC[C@H]([NH3+])C(=O)[O-])C(=O)NCC(=O)[O-])=C(C)C(=O)N2C1=O
- phosphate (MNXM9; chebi:43474), HO4P, charge -2, SMILES [H]OP(=O)([O-])[O-]
- ATP (MNXM3; chebi:30616), C10H12N5O13P3, charge -4, SMILES NC1=NC=NC2=C1N=CN2[C@@H]1O[C@H](COP(=O)([O-])OP(=O)([O-])OP(=O)([O-])[O-])[C@@H](O)[C@H]1O
- H2O (WATER; mnx:WATER), H2O, charge 0, SMILES [H]O[H]

The same reaction in each source database:
- MetaCyc: (glutathion-S-yl)-bimane [inside] + ATP [inside] + H2O [inside] => (glutathion-S-yl)-bimane [outside] + ADP [inside] + phosphate [inside] + H+ [inside]
- ModelSEED: H2O [inside] + ATP [inside] + (glutathion-S-yl)-bimane [inside] = ADP [inside] + Phosphate [inside] + H+ [inside] + (glutathion-S-yl)-bimane [outside]

Names: export of (glutathion-S-yl)-bimane

Source identifiers: MetaCyc TRANS-RXN-372, ModelSEED rxn42070
MetaNetX MNXR184402
